Kinetic measurements of one enzymatic reaction
Thermococcus kodakaraensis: N,N'-diacetylchitobiose non-reducing end deacetylase (EC 3.5.1.136), dac (Q6F4N1). Source: Concerted action of diacetylchitobiose deacetylase and exo-beta-D-glucosaminidase in a novel chitinolytic pathway in the hyperthermophilic archaeon Thermococcus kodakaraensis KOD1 (PMID 15136574).
  forward direction; rate law Michaelis-Menten; recombinant; pH 8.5, 75 °C; Km(N-Acetylglucosamine) 0.127 ± 0.01 M, concentration(N-Acetylglucosamine) 0.005 to 0.16 M, kcat/Km(N-Acetylglucosamine) 529 M^-1 s^-1, Vmax 0.002217 ± 0.0001 mol s^-1 g^-1

Reaction: H2O + N-Acetylglucosamine <-> Acetate + Glucosamine (SABIO-RK)